Reaction: NADP+ + Ethyl (R)-3-hydroxyhexanoate <-> H+ + NADPH + Ethyl 3-oxohexanoate (SABIO-RK)